Automatic matches of the figure's words to Homo sapiens gene names (unchecked): LAG3, FAS, CASP8

Caption: Schematic of AICD in T cells in NPC. EBV latent antigens are continuously presented by APCs, leading to sustained activation and exhaustion of T cells. Chronic TCR activation triggers immunosuppressive signals, resulting in T cell dysfunction (T cell exhaustion) and reduced antitumor efficacy. Activation of the PD-1/PD-L1 pathway, accumulation of ROS and changes in mitochondrial membrane potential promote AICD. These processes further enhance immune evasion by NPC cells, which secrete immunosuppressive factors such as TGF-β and IL-10, inhibiting T cell function and promoting tumor growth. EBV, Epstein-Barr virus; APS, antigen-presenting cell; TCR, T cell receptor; AICD, activation-induced cell death; PD-1/PD-L1, programmed cell death protein 1/programmed cell death ligand 1; ROS, reactive oxygen species; NPC, nasopharyngeal carcinoma
Paper: T cell fate regulation in EBV-associated nasopharyngeal carcinoma (Review). Liuyang Zhang, et al. Oncol Rep. 2026 Jun;55(6). PMC13087864, F2
Pathway figure: AICD in T cells in NPC
